IMP biosynthesis via de novo pathway in Corynebacterium glutamicum (strain ATCC 13032 / DSM 20300 / JCM 1318 / BCRC 11384 / CCUG 27702 / LMG 3730 / NBRC 12168 / NCIMB 10025 / NRRL B-2784 / 534)

Class: Purine metabolism

Sub-pathway: 5-amino-1-(5-phospho-D-ribosyl)imidazole-4-carboxamide from 5-amino-1-(5-phospho-D-ribosyl)imidazole-4-carboxylate
Step 1 of 2: Phosphoribosylaminoimidazole-succinocarboxamide synthase, gene purC (Cgl2597), UniProt Q8NMH6, EC 6.3.2.6
  5-amino-1-(5-phospho-D-ribosyl)imidazole-4-carboxylate + L-aspartate + ATP = (2S)-2-[5-amino-1-(5-phospho-beta-D-ribosyl)imidazole-4-carboxamido]succinate + ADP + phosphate + 2 H(+) [RHEA:22628]
  Evidence for the pathway: by sequence model

Sub-pathway: 5-formamido-1-(5-phospho-D-ribosyl)imidazole-4-carboxamide from 5-amino-1-(5-phospho-D-ribosyl)imidazole-4-carboxamide (10-formyl THF route)
Step 1 of 1: Bifunctional purine biosynthesis protein PurH, gene purH (Cgl0861), UniProt Q8NS21, EC 2.1.2.3, 3.5.4.10
  (6R)-10-formyltetrahydrofolate + 5-amino-1-(5-phospho-beta-D-ribosyl)imidazole-4-carboxamide = 5-formamido-1-(5-phospho-D-ribosyl)imidazole-4-carboxamide + (6S)-5,6,7,8-tetrahydrofolate [RHEA:22192]
  IMP + H2O = 5-formamido-1-(5-phospho-D-ribosyl)imidazole-4-carboxamide [RHEA:18445]
  Evidence for the pathway: by sequence model

Sub-pathway: IMP from 5-formamido-1-(5-phospho-D-ribosyl)imidazole-4-carboxamide
Step 1 of 1: Bifunctional purine biosynthesis protein PurH, gene purH (Cgl0861), UniProt Q8NS21, EC 2.1.2.3, 3.5.4.10
  (6R)-10-formyltetrahydrofolate + 5-amino-1-(5-phospho-beta-D-ribosyl)imidazole-4-carboxamide = 5-formamido-1-(5-phospho-D-ribosyl)imidazole-4-carboxamide + (6S)-5,6,7,8-tetrahydrofolate [RHEA:22192]
  IMP + H2O = 5-formamido-1-(5-phospho-D-ribosyl)imidazole-4-carboxamide [RHEA:18445]
  Evidence for the pathway: by sequence model

Sub-pathway: N(1)-(5-phospho-D-ribosyl)glycinamide from 5-phospho-alpha-D-ribose 1-diphosphate
Step 2 of 2: Phosphoribosylamine--glycine ligase, gene purD (Cgl2600), UniProt Q8NMH3, EC 6.3.4.13
  5-phospho-beta-D-ribosylamine + glycine + ATP = N(1)-(5-phospho-beta-D-ribosyl)glycinamide + ADP + phosphate + H(+) [RHEA:17453]
  Cofactors: Mg(2+), Mn(2+)
  Evidence for the pathway: by sequence model

Sub-pathway: N(2)-formyl-N(1)-(5-phospho-D-ribosyl)glycinamide from N(1)-(5-phospho-D-ribosyl)glycinamide (formate route)
Step 1 of 1: Formate-dependent phosphoribosylglycinamide formyltransferase, gene purT (Cgl2759), UniProt Q8NM23, EC 6.3.1.21
  N(1)-(5-phospho-beta-D-ribosyl)glycinamide + formate + ATP => N(2)-formyl-N(1)-(5-phospho-beta-D-ribosyl)glycinamide + ADP + phosphate + H(+) [RHEA:24829]
  Evidence for the pathway: by sequence model

Sub-pathway: 5-amino-1-(5-phospho-D-ribosyl)imidazole from N(2)-formyl-N(1)-(5-phospho-D-ribosyl)glycinamide
Step 1 of 2: Phosphoribosylformylglycinamidine synthase subunit PurL, gene purL (Cgl2588), UniProt Q8NMI5, EC 6.3.5.3
  N(2)-formyl-N(1)-(5-phospho-beta-D-ribosyl)glycinamide + L-glutamine + ATP + H2O = 2-formamido-N(1)-(5-O-phospho-beta-D-ribosyl)acetamidine + L-glutamate + ADP + phosphate + H(+) [RHEA:17129]
  Location: Cytoplasm
  Evidence for the pathway: by sequence model
Step 1 of 2: Phosphoribosylformylglycinamidine synthase subunit PurQ, gene purQ (Cgl2589), UniProt Q8NMI4, EC 6.3.5.3, 3.5.1.2
  N(2)-formyl-N(1)-(5-phospho-beta-D-ribosyl)glycinamide + L-glutamine + ATP + H2O = 2-formamido-N(1)-(5-O-phospho-beta-D-ribosyl)acetamidine + L-glutamate + ADP + phosphate + H(+) [RHEA:17129]
  L-glutamine + H2O = L-glutamate + NH4(+) [RHEA:15889]
  Location: Cytoplasm
  Function: Part of the phosphoribosylformylglycinamidine synthase complex involved in the purines biosynthetic pathway. Catalyzes the ATP-dependent conversion of formylglycinamide ribonucleotide (FGAR) and glutamine to yield formylglycinamidine ribonucleotide (FGAM) and glutamate. The FGAM synthase complex is composed of three subunits. PurQ produces an ammonia molecule by converting glutamine to glutamate. PurL transfers the ammonia molecule to FGAR to form FGAM in an ATP-dependent manner. PurS interacts with PurQ and PurL and is thought to assist in the transfer of the ammonia molecule from PurQ to PurL.
  Evidence for the pathway: by sequence model
